# Importin alpha
Organism: Homo sapiens
Source: UniProt family, family

Members (7):
- KPNA1, KPNA2, KPNA3, KPNA4, KPNA5, KPNA6, KPNA7